Novel agents targeting inflammation and NO bioavailability
New insights into the pathophysiology and development of novel therapies for sickle cell disease. Scott Moerdler, et al. Hematology Am Soc Hematol Educ Program. 2018 Nov 30;2018(1):493-506. PMC6245971, Figure 2

Novel agents targeting inflammation and NO bioavailability. Hemolysis in SCD and the resultant cell-free Hb leads to NO scavenging. Increased bioavailability of NO and its downstream target cyclic guanosine monophosphate (cGMP) lead to salutary effects in the endothelium, smooth muscles, leukocytes, platelets, and increased γ-globin. Therapeutic agents enhancing NO bioavailability by various mechanisms are depicted here. Of note, PDE9 has restricted tissue expression in the hematopoietic cells and brain with the potential for reduced off-target effects as opposed to PDE5, which is more widely expressed. Glutamine increases NADH within RBCs, thus reducing effects of oxidative stress. Dietary glutamine also serves as a precursor for the de novo production of arginine through the citrulline-arginine pathway, contributing to increased NO production. PDE, phosphodiesterase; sGC, soluble guanylate cyclase. Adapted from Morrone et al with permission.

Possible Homo sapiens genes, matched automatically to the figure's text: SELL, SELP, NT5C2, ICAM1, SGCB, VCAM1, SELE
